Signaling pathways and factors involved in programmed cell death ligand-1(PD-L1)-induced resistance
Recent Advancements in the Mechanisms Underlying Resistance to PD-1/PD-L1 Blockade Immunotherapy. Yu Yuan, et al. Cancers (Basel). 2021 Feb;13(4):663. PMC7915065, F1

Signaling pathways and factors involved in programmed cell death ligand-1(PD-L1)-induced resistance. (1) PD-L1 expression induced by epidermal growth factor receptor (EGFR) mutation activation via extracellular single-regulated kinase (ERK) signaling, indirectly promotes expression of Bcl-2-associated athanogene-1 (BAG-1), the EGFR/ERK/PD-L1/BAG-1 feedback loop reaches the reactivation of ERK signaling which promotes Bcl-2-interacting mediator of cell death (BIM) phosphorylation to help cells escape from apoptosis. (2) PD-L1-induced hypoxia-inducible factor-1α (HIF-1α) expression is stimulated by reactive oxygen species (ROS), hypoxia increases YAP-1 expression which confers resistance via a YAP1/EGFR/ERK/NF-κB loop. (3) PD-L1 regulates DNA methyltransferase 1(DNMT1) via Signal transducer and activator of transcription 3 (STAT3) signaling and thus induces DNMT1-dependent DNA hypomethylation which promotes cancer development. (4) Activation of transforming growth factor-beta (TGF-β)/Smad pathway induced by PD-L1 is crucial in epithelial-to-mesenchymal transition (EMT) expression which leads to resistance to TKIs.

Possible Homo sapiens genes, matched automatically to the figure's text: EGFR, STAT3, YAP1, DNMT1
